Proposed fragmentation pathways of morroniside and its metabolites from analysis of the rat urine samples: (a) accurate MS spectra of morroniside; (b) proposed fragmentation pathway of morroniside; and (c) proposed metabolic pathway of morroniside
Investigation of the Effect of Rice Wine on the Metabolites of the Main Components of Herbal Medicine in Rat Urine by Ultrahigh-Performance Liquid Chromatography-Quadrupole/Time-of-Flight Mass Spectrometry: A Case Study on Cornus officinalis . Gang Cao, et al. Evid Based Complement Alternat Med. 2013;2013:306712. PMC3657418, F2

Candidate Homo sapiens genes, from OCR of the figure and alias matching: C1QB, C1QC, C1R, C1S, C1QA, FBN1
